MNXR120718: mycolipenoyl-CoA--2-(long-chain-fatty acyl)-trehalose mycolipenoyltransferase

Reaction: a 2-(long-chain-fatty acyl)-trehalose + a mycolipenoyl-CoA = a 2-(long-chain fatty acyl)-3-mycolipenoyl-trehalose + CoA
Not balanced or not checked.
Compounds:
- a 2-(long-chain-fatty acyl)-trehalose (MNXM163656; metacycM:CPD-18702), C27H49O12*, charge 0, SMILES [*]CCCCCCCCCCCCCCC(=O)O[C@H]1[C@@H](O[C@H]2O[C@H](CO)[C@@H](O)[C@H](O)[C@H]2O)O[C@H](CO)[C@@H](O)[C@@H]1O
- a mycolipenoyl-CoA (MNXM164474; metacycM:Mycolipenyl-CoA), C47H79N7O17P3S*, charge -4, SMILES [*]CCCCCCCCCCCCCCCCC[C@H](C)C[C@H](C)/C=C(\C)C(=O)SCCNC(=O)CCNC(=O)[C@H](O)C(C)(C)COP(=O)([O-])OP(=O)([O-])OC[C@H]1O[C@@H](N2C=NC3=C2N=CN=C3N)[C@H](O)[C@@H]1OP(=O)([O-])[O-]
- a 2-(long-chain fatty acyl)-3-mycolipenoyl-trehalose (MNXM164422; metacycM:CPD-18565), C53H96O13*2, charge 0, SMILES [*]CCCCCCCCCCCCCCCCC[C@H](C)C[C@H](C)/C=C(\C)C(=O)O[C@H]1[C@H](O)[C@@H](CO)O[C@H](O[C@H]2O[C@H](CO)[C@@H](O)[C@H](O)[C@H]2O)[C@@H]1OC(=O)CCCCCCCCCCCCCC[*]
- CoA (MNXM727276; chebi:57287), C21H32N7O16P3S, charge -4, SMILES CC(C)(COP(=O)([O-])OP(=O)([O-])OC[C@H]1O[C@@H](N2C=NC3=C2N=CN=C3N)[C@H](O)[C@@H]1OP(=O)([O-])[O-])[C@@H](O)C(=O)NCCC(=O)NCCS
EC numbers: 2.3.1.278 (mycolipenoyl-CoA--2-(long-chain-fatty acyl)-trehalose mycolipenoyltransferase)

The same reaction in each source database:
- MetaCyc RXN-17177: a mycolipenoyl-CoA + a 2-(long-chain-fatty acyl)-trehalose => a 2-(long-chain fatty acyl)-3-mycolipenoyl-trehalose + coenzyme A
